bilirubin-glucuronoside (cpd39983) in ModelSEED biochemistry

formula C39H42N4O12, charge -2; SMILES C=CC1=C(C)/C(=C\c2[nH]c(Cc3[nH]c(/C=C4/NC(=O)C(C)=C4C=C)c(C)c3CCC(=O)O[C@@H]3O[C@H](C(=O)[O-])[C@@H](O)[C@H](O)[C@H]3O)c(CCC(=O)[O-])c2C)NC1=O; InChIKey ARBDURHEPGRPSR-GEADQAOESA-L

Synonyms: 1-O-{3-[8-(carboxylatoethyl)-2,17-diethenyl-2,7,13,18-tetramethyl-1,19-dioxo-21,24-dihydrobila-4,15-dien-12-yl]propanoyl}-beta-D-glucopyranuronate; mono(glucosyluronic acid)bilirubin dianion

ChEBI 57767

Formed in:
- H2O [inside] + ATP [inside] + bilirubin-glucuronoside [inside] => ADP [inside] + Phosphate [inside] + H+ [inside] + bilirubin-glucuronoside [outside] (rxn56040)
Consumed in:
- 2 bilirubin-glucuronoside <=> Bilirubin + bilirubin-bisglucuronoside (rxn49103)